Equation: methane + NADH + O2 + H(+) = methanol + NAD(+) + H2O
Left side:
- methane: CHEBI:16183; formula CH4, charge 0; SMILES C
- NADH [NADH(2−)]: CHEBI:57945; formula C21H27N7O14P2, charge -2; SMILES NC(=O)C1=CN([C@@H]2O[C@H](COP(=O)([O-])OP(=O)([O-])OC[C@H]3O[C@@H](n4cnc5c(N)ncnc54)[C@H](O)[C@@H]3O)[C@@H](O)[C@H]2O)C=CC1
- O2 [dioxygen]: CHEBI:15379; formula O2, charge 0; SMILES O=O
- H(+) [hydron]: CHEBI:15378; formula H, charge 1; SMILES [H+]
Right side:
- methanol: CHEBI:17790; formula CH4O, charge 0; SMILES CO
- NAD(+) [NAD(1−)]: CHEBI:57540; formula C21H26N7O14P2, charge -1; SMILES NC(=O)c1ccc[n+]([C@@H]2O[C@H](COP(=O)([O-])OP(=O)([O-])OC[C@H]3O[C@@H](n4cnc5c(N)ncnc54)[C@H](O)[C@@H]3O)[C@@H](O)[C@H]2O)c1
- H2O [water]: CHEBI:15377; formula H2O, charge 0; SMILES O
Reaction SMILES (left to right): [H]C([H])([H])[H].NC(=O)C1=CN([C@@H]2O[C@H](COP(=O)([O-])OP(=O)([O-])OC[C@H]3O[C@@H](N4C=NC5=C4N=CN=C5N)[C@H](O)[C@@H]3O)[C@@H](O)[C@H]2O)C=CC1.O=O.[H+]>>CO.NC(=O)C1=CC=C[N+]([C@@H]2O[C@H](COP(=O)([O-])OP(=O)([O-])OC[C@H]3O[C@@H](N4C=NC5=C4N=CN=C5N)[C@H](O)[C@@H]3O)[C@@H](O)[C@H]2O)=C1.[H]O[H]
Status: approved, chemically balanced.

Enzymes curated in Swiss-Prot (8 proteins, 2 organisms):
- Methylococcus capsulatus (strain ATCC 33009 / NCIMB 11132 / Bath): mmoZ (P11987); mmoY (P18798); mmoC (P22868); mmoX (P22869)
- Methylosinus trichosporium: mmoX (P27353); mmoY (P27354); mmoZ (P27355); mmoC (Q53563)

Literature: PMID:572296, PMID:6870854, PMID:15544, PMID:411486, PMID:11456616

Enzyme classification: EC 1.14.13.25, methane monooxygenase (soluble)
Gene Ontology function: GO:0015049 methane monooxygenase [NAD(P)H] activity
Cross-references: MetaCyc METHANE-MONOOXYGENASE-RXN; KEGG R01142
Rhea entry RHEA:13637.
